Data on one enzyme class from the literature (BRENDA)
Reaction: S-adenosyl-L-methionine + 7'-O-demethylcephaeline = S-adenosyl-L-homocysteine + cephaeline
Natural substrates and products in Carapichea ipecacuanha: CiOMT1 also catalyzes the formation of emetine from cephaeline [Cheong 2011]; S-adenosyl-L-methionine + 7'-O-demethylcephaeline -> S-adenosyl-L-homocysteine + cephaeline [Cheong 2011]; S-adenosyl-L-methionine + cephaeline -> S-adenosyl-L-homocysteine + emetine (the enzyme is involved in emetine biosynthesis. IpeOMT2 does not catalyze the 6'-O-methylation of cephaeline) [Nomura 2010]
Substrates and products in Carapichea ipecacuanha: substrate specificity of CiOMT2, overview [Cheong 2011]; IpeOMT2 does not catalyze the 6'-O-methylation of cephaeline. IpeOMT2 shows broad substrate specificity towards the intermediates in emetine biosynthesis. The regional substrate specificity for 7'-O-demethylcephaeline (the penultimate step of emetine biosynthesis) is restricted to 7'-O-methylation [Nomura 2010]; S-adenosyl-L-methionine + 7'-O-demethylcephaeline -> S-adenosyl-L-homocysteine + cephaeline [Nomura 2010]
Cofactors in Carapichea ipecacuanha: S-adenosyl-L-methionine [Cheong 2011]
Metals and ions in Carapichea ipecacuanha: no effect by EDTA, Ca2+, and Mg2+ [Cheong 2011]
Inhibitors (-) in Carapichea ipecacuanha: Co2+ (53% inhibition at 5 mM) [Cheong 2011]; Mn2+ (31% inhibition at 5 mM) [Cheong 2011]; poor inhibition by iodoacetamide [Cheong 2011]; Ni2+ (83% inhibition at 5 mM) [Cheong 2011]; Zn2+ (90% inhibition at 5 mM) [Cheong 2011]
Function in Carapichea ipecacuanha: metabolism (CiOMT2 catalyzes the penultimate step, 7-O'-methylation, in emetine biosynthesis, the recombinant CiOMT2 also the last step, synthesis of emetine by 6'-O-methylation, pathway overview) [Cheong 2011]
Localisation in Carapichea ipecacuanha: cytosol [Nomura 2010]
Source tissue in Carapichea ipecacuanha: root [Cheong 2011, Nomura 2010]
Subunits in Carapichea ipecacuanha: x * 38700, calculated from sequence [Nomura 2010]
Molecular weight in Carapichea ipecacuanha: 38700 Da (x * 38700, calculated from sequence) [Nomura 2010]
pH optimum in Carapichea ipecacuanha: 6.8 (assay at) [Cheong 2011]; 7 [Nomura 2010]; 7.5 (assay at) [Nomura 2010]
Temperature optimum in Carapichea ipecacuanha: 30 °C (assay at) [Cheong 2011, Nomura 2010]; 45 °C [Nomura 2010]
Cloning in Carapichea ipecacuanha: OMT2, DNA and amino acid sequence determination and analysis, phylogenetic tree, expression in Escherichia coli strain BL21(DE3) [Cheong 2011]; expression in Escherichia coli [Nomura 2010]
Purification in Carapichea ipecacuanha: N-terminal His-tagged IpeOMT2 enzyme [Nomura 2010]

Enzyme: EC 2.1.1.B85: 7'-O-demethylcephaline methyltransferase.
Class: Transferases > Transferring one-carbon groups > Methyltransferases
Synonyms: CiOMT1, IpeOMT2
MetaCyc pathways: emetine biosynthesis
Protein in Carapichea ipecacuanha: OMT (E7FL15) [Cheong 2011]; OMT2 (D3KY99) (i.e. Psychotria ipecacuanha) [Nomura 2010]
Names used in Carapichea ipecacuanha: CiOMT1 [Cheong 2011]; IpeOMT2 [Nomura 2010]

References:
[Cheong 2011] Cheong, B.E.; Takemura, T.; Yoshimatsu, K.; Sato, F. Molecular cloning of an O-methyltransferase from adventitious roots of Carapichea ipecacuanha (2011), Biosci. Biotechnol. Biochem., 75, 107-113.
[Nomura 2010] Nomura, T.; Kutchan, T.M. Three new O-methyltransferases are sufficient for all O-methylation reactions of ipecac alkaloid biosynthesis in root culture of Psychotria ipecacuanha (2010), J. Biol. Chem., 285, 7722-7738.